How ablation of IKBNS affects B cell activation and PC differentiation
TACI expression and plasma cell differentiation are impaired in the absence of functional IκBNS . Sharesta Khoenkhoen, et al. Immunol Cell Biol. 2019 May-Jun;97(5):485-497. PMC6850186, F6

Schematic representation of how ablation of IκBNS affects B cell activation and PC differentiation. Activation of B cells in response to TI antigens is initiated through ligation of the BCR and/or Toll‐like receptors, and is enhanced through TACI. These surface receptors all trigger activation of the classical NF‐κB pathway by degrading the inhibitory IκB protein, consequently releasing the NF‐κB proteins that translocate to the nucleus where they are transcriptionally active. In bumble, the transcriptional regulation of NF‐κB target genes is altered in the absence of IκBNS, resulting in impaired TACI expression, PC differentiation and TI antibody responses.

Automatic matches of the figure's words to Homo sapiens gene names (unchecked): BCR, TLR4, RELA
